Caption: Obesity dysregulates multiple aspects of the host microenvironment, including increasing circulating levels of hormones and growth factors, such as insulin, leptin:adiponectin, hepatocyte growth factor (HGF), estrogen and insulin-like growth factor (IGF)-1); vascular regulators such as plasminogen activated inhibitor (PAI)-1 and vascular endothelial growth factor (VEGF); inflammatory factors such as cytokines, chemokines, prostaglandins and free fatty acids. Obesity also enriches and/or activates several cell types in the microenvironment, including adipocytes, macrophages, T-cells, and fibroblasts. These extrinsic host factors interact with cell-intrinsic characteristics of mammary epithelial cells, including estrogen receptor (ER); p53; numerous oncogenic or suppressive microRNAs (miRNA); components of the phosphatidyl inositol-3 kinase (PI3K)/Akt/mammalian target of rapamycin (mTOR) pathway; and characteristics associated with breast caner stem cells, including the epithelial-to-mesenchymal transition (EMT).
Paper: Deconvoluting the Obesity and Breast Cancer Link: Secretome, Soil and Seed Interactions. Nikki A. Ford, et al. J Mammary Gland Biol Neoplasia. ;18(0):10.1007/s10911-013-9301-9. PMC3874287, F1
Pathway figure: Deconvoluting the Obesity and Breast Cancer Link: Secretome, Soil and Seed Interactions
